# protein LSM14
KEGG ortholog K18749
Symbol: LSM14, RAP55, SCD6

## Functional classification
  KEGG Orthology (KO) > Brite Hierarchies > Protein families: genetic information processing > Messenger RNA biogenesis
  Messenger RNA biogenesis > Eukaryotic type > mRNA surveillance and transport factors > mRNA cycle factors > Common to processing body (P body) and stress granule

## Genes in model organisms
  Homo sapiens (human): LSM14B, LSM14A
  Mus musculus (house mouse): Lsm14b, Lsm14a
  Drosophila melanogaster (fruit fly): tral
  Caenorhabditis elegans (nematode): car-1
  Saccharomyces cerevisiae (budding yeast): SCD6
  Arabidopsis thaliana (thale cress): DCP5, DCP5-L
  Rattus norvegicus (rat): Lsm14b, Lsm14a
  Danio rerio (zebrafish): lsm14b, lsm14aa, lsm14ab
  Schizosaccharomyces pombe (fission yeast): sum2
  Oryza sativa japonica (Japanese rice): 4326141, 4341099

## References
  Yang WH et al. RNA-associated protein 55 (RAP55) localizes to mRNA processing bodies and stress granules. RNA 12:547-54 (2006) doi:10.1261/rna.2302706
  Kruger T et al. SCD6 induces ribonucleoprotein granule formation in trypanosomes in a translation-independent manner, regulated by its Lsm and RGG domains. Mol Biol Cell 24:2098-111 (2013) doi:10.1091/mbc.E13-01-0068
